MNXR207068: reaction in the MetaNetX namespace

Reaction: UDP + mono(glucosyluronic acid)bilirubin(2-) = UDP-alpha-D-glucuronate + (4Z,15Z)-bilirubin IXalpha
Mass and charge balanced.
Compounds:
- UDP (MNXM1102128; chebi:58223), C9H11N2O12P2, charge -3, SMILES O=C1C=CN([C@@H]2O[C@H](COP(=O)([O-])OP(=O)([O-])[O-])[C@@H](O)[C@H]2O)C(=O)N1
- mono(glucosyluronic acid)bilirubin(2-) (MNXM1560568; vmhM:bilglcur), C39H42N4O12, charge -2, SMILES C=CC1=C(C)/C(=C\C2=C(C)C(CCC(=O)[O-])=C(CC3=C(CCC(=O)O[C@@H]4O[C@H](C(=O)O)[C@@H](O)[C@H](O)[C@H]4O)C(C)=C(/C=C4\N=C([O-])C(C)=C4C=C)N3)N2)N=C1O
- UDP-alpha-D-glucuronate (MNXM1104890; chebi:58052), C15H19N2O18P2, charge -3, SMILES O=C1C=CN([C@@H]2O[C@H](COP(=O)([O-])OP(=O)([O-])O[C@H]3O[C@H](C(=O)[O-])[C@@H](O)[C@H](O)[C@H]3O)[C@@H](O)[C@H]2O)C(=O)N1
- (4Z,15Z)-bilirubin IXalpha (MNXM1371811; chebi:57977), C33H34N4O6, charge -2, SMILES C=CC1=C(C)/C(=C/C2=C(C)C(CCC(=O)[O-])=C(CC3=C(CCC(=O)[O-])C(C)=C(/C=C4\NC(=O)C(C)=C4C=C)N3)N2)NC1=O

The same reaction in each source database:
- VMH UGT1A10c: bilirubin(2-) + UDP-D-glucuronate => UDP + mono(glucosyluronic acid)bilirubin(2-)
- VMH UGT1A10r: bilirubin(2-) + UDP-D-glucuronate => mono(glucosyluronic acid)bilirubin(2-) + UDP
